Pentose Phosphate Pathway in Shigella sonnei Ss046
Subsystem of iSSON_1240, a genome-scale metabolic model of Shigella sonnei Ss046. It holds 12 reactions and 12 genes.

1. Glucose 6-phosphate dehydrogenase, EC 1.1.1.363, 1.1.1.49
   D-Glucose 6-phosphate + NADP+ <=> 6-phospho-D-glucono-1,5-lactone + H+ + NADPH  (cytosol)
   Genes: zwf [SSON_1296]

2. 6-phosphogluconolactonase, EC 3.1.1.31
   6-phospho-D-glucono-1,5-lactone + H2O => 6-Phospho-D-gluconate + H+  (cytosol)
   Genes: ybhE [SSON_0741]

3. 6-phosphogluconate dehydratase, EC 4.2.1.12
   6-Phospho-D-gluconate => 2-Dehydro-3-deoxy-D-gluconate 6-phosphate + H2O  (cytosol)
   Genes: edd [SSON_1297]

4. 2-dehydro-3-deoxy-phosphogluconate aldolase, EC 4.1.2.14, 4.1.2.55
   2-Dehydro-3-deoxy-D-gluconate 6-phosphate => Glyceraldehyde 3-phosphate + Pyruvate  (cytosol)
   Genes: eda [SSON_1298]

5. Transketolase, EC 2.2.1.1
   Alpha-D-Ribose 5-phosphate + D-Xylulose 5-phosphate <=> Glyceraldehyde 3-phosphate + Sedoheptulose 7-phosphate  (cytosol)
   Genes: tktB [SSON_2545]

6. Transketolase, EC 2.2.1.1
   D-Erythrose 4-phosphate + D-Xylulose 5-phosphate <=> D-Fructose 6-phosphate + Glyceraldehyde 3-phosphate  (cytosol)
   Genes: tktB [SSON_2545]

7. Transaldolase, EC 2.2.1.2
   Glyceraldehyde 3-phosphate + Sedoheptulose 7-phosphate <=> D-Erythrose 4-phosphate + D-Fructose 6-phosphate  (cytosol)
   Genes: talA [SSON_2544] or talB [SSON_0009]

8. Sedoheptulose 1,7-bisphosphate D-glyceraldehyde-3-phosphate-lyase, EC 4.1.2.13
   Sedoheptulose 1,7-bisphosphate <=> Dihydroxyacetone phosphate + D-Erythrose 4-phosphate  (cytosol)
   Genes: fba [SSON_3077]

9. Phosphofructokinase (s7p), EC 2.7.1.11
   ATP + Sedoheptulose 7-phosphate => ADP + H+ + Sedoheptulose 1,7-bisphosphate  (cytosol)
   Genes: pfkA [SSON_4085]

10. Phosphogluconate dehydrogenase, EC 1.1.1.44, 1.1.1.351
   6-Phospho-D-gluconate + NADP+ => CO2 + NADPH + D-Ribulose 5-phosphate  (cytosol)
   Genes: gnd [SSON_2100]

11. Ribulose 5-phosphate 3-epimerase, EC 5.1.3.1
   D-Ribulose 5-phosphate <=> D-Xylulose 5-phosphate  (cytosol)
   Genes: rpe [SSON_3517]

12. Ribose-5-phosphate isomerase, EC 5.3.1.6
   Alpha-D-Ribose 5-phosphate <=> D-Ribulose 5-phosphate  (cytosol)
   Genes: rpiA [SSON_3066]

Genes: eda, edd, fba, zwf, gnd, pfkA, ybhE, rpe, rpiA, tktB, talA, talB